Hydrogen Peroxide (part 21 of 23)
Homo sapiens, Comparative Toxicogenomics Database, MeSH D006861

- Nicotinamide Mononucleotide inhibits the reaction [Hydrogen Peroxide results in increased positive regulation of reactive oxygen species biosynthetic process], in Human Umbilical Vein Endothelial Cells (PMID 37640247)
- [[N'-nitrosonornicotine metabolite co-treated with cupric chloride co-treated with NADP] results in increased positive regulation of reactive oxygen species biosynthetic process] which results in increased abundance of Hydrogen Peroxide, in Lung, Microsomes (PMID 32672941)
- N,N,N',N'-tetrakis(2-pyridylmethyl)ethylenediamine inhibits the reaction [Hydrogen Peroxide results in increased positive regulation of reactive oxygen species biosynthetic process], in Neural Stem Cells, Cell Line, Tumor, Mitochondria (PMID 30229906)
- NOX4 protein promotes the reaction [[4-cresol sulfate results in increased positive regulation of reactive oxygen species biosynthetic process] which results in increased abundance of Hydrogen Peroxide], in Kidney Tubules, Proximal, Cell Line (PMID 23325087)
- N-(oxo-5,6-dihydrophenanthridin-2-yl)-N,N-dimethylacetamide hydrochloride inhibits the reaction [Hydrogen Peroxide results in increased positive regulation of reactive oxygen species biosynthetic process], in Neural Stem Cells, Cell Line, Tumor, Mitochondria (PMID 30229906)
- NR1H4 promotes the reaction [GW 4064 inhibits the reaction [Hydrogen Peroxide results in increased positive regulation of reactive oxygen species biosynthetic process]], in Hep G2 Cells (PMID 25496033)
- [Paraquat results in increased positive regulation of reactive oxygen species biosynthetic process] which results in increased abundance of Hydrogen Peroxide, in Neural Stem Cells, Cell Line, Tumor (PMID 26686574)
- [Paraquat results in increased positive regulation of reactive oxygen species biosynthetic process] which results in increased chemical synthesis of Hydrogen Peroxide, in Jurkat Cells (PMID 29058724)
- [Paraquat results in increased positive regulation of reactive oxygen species biosynthetic process] which results in increased chemical synthesis of Hydrogen Peroxide, in A549 Cells (PMID 29058724)
- Plant Extracts inhibits the reaction [Hydrogen Peroxide results in increased positive regulation of reactive oxygen species biosynthetic process], in Human Umbilical Vein Endothelial Cells (PMID 25305479)
- Plant Extracts inhibits the reaction [Hydrogen Peroxide results in increased positive regulation of reactive oxygen species biosynthetic process], in Human Umbilical Vein Endothelial Cells, Cell Line, Transformed (PMID 22902249)
- Polysaccharides inhibits the reaction [Hydrogen Peroxide results in increased positive regulation of reactive oxygen species biosynthetic process], in Human Umbilical Vein Endothelial Cells (PMID 25305479)
- [Potassium Dichromate results in increased positive regulation of reactive oxygen species biosynthetic process] which results in increased abundance of Hydrogen Peroxide, in Erythrocytes (PMID 29665407)
- PPARG protein promotes the reaction [bergenin inhibits the reaction [Hydrogen Peroxide results in increased positive regulation of reactive oxygen species biosynthetic process]], in Nucleus Pulposus, Cells, Cultured (PMID 34499403)
- Probenecid inhibits the reaction [[4-cresol sulfate results in increased positive regulation of reactive oxygen species biosynthetic process] which results in increased abundance of Hydrogen Peroxide], in Kidney Tubules, Proximal, Cell Line (PMID 23325087)
- protocatechualdehyde inhibits the reaction [[Potassium Dichromate results in increased positive regulation of reactive oxygen species biosynthetic process] which results in increased abundance of Hydrogen Peroxide], in Erythrocytes (PMID 29665407)
- [Quercetin co-treated with hyperoside] inhibits the reaction [Hydrogen Peroxide results in increased positive regulation of reactive oxygen species biosynthetic process], in Prostate, Cell Line, Tumor (PMID 25354548)
- Quercetin inhibits the reaction [Hydrogen Peroxide results in increased positive regulation of reactive oxygen species biosynthetic process], in Human Umbilical Vein Endothelial Cells, Cell Line, Transformed (PMID 22902249)
- Quercetin inhibits the reaction [Hydrogen Peroxide results in increased positive regulation of reactive oxygen species biosynthetic process], in HL-60 Cells (PMID 12874837)
- Resveratrol inhibits the reaction [Hydrogen Peroxide results in increased positive regulation of reactive oxygen species biosynthetic process], in Human Umbilical Vein Endothelial Cells, Cell Line, Transformed (PMID 22902249)
- salvin inhibits the reaction [[Paraquat results in increased positive regulation of reactive oxygen species biosynthetic process] which results in increased abundance of Hydrogen Peroxide], in Neural Stem Cells, Cell Line, Tumor (PMID 26686574)
- setanaxib inhibits the reaction [Hydrogen Peroxide results in increased positive regulation of reactive oxygen species biosynthetic process], in Neural Stem Cells, Cell Line, Tumor, Mitochondria (PMID 30229906)
- SOD3 promotes the reaction [GW 4064 inhibits the reaction [Hydrogen Peroxide results in increased positive regulation of reactive oxygen species biosynthetic process]], in Hep G2 Cells (PMID 25496033)
- [sodium arsenite results in increased positive regulation of reactive oxygen species biosynthetic process] which results in increased abundance of Hydrogen Peroxide, in U937 Cells, Mitochondria (PMID 28703385)
- tin protoporphyrin IX inhibits the reaction [[Cadmium Chloride results in increased positive regulation of reactive oxygen species biosynthetic process] which results in increased abundance of Hydrogen Peroxide], in Kidney Tubules, Proximal, Epithelial Cells, Cell Line, Transformed (PMID 35122928)
- torularhodin inhibits the reaction [[Hydrogen Peroxide results in increased positive regulation of reactive oxygen species biosynthetic process] which results in increased abundance of Reactive Oxygen Species], in Prostate, Stromal Cells, Cell Line (PMID 28112004)
- torulene inhibits the reaction [[Hydrogen Peroxide results in increased positive regulation of reactive oxygen species biosynthetic process] which results in increased abundance of Reactive Oxygen Species], in Prostate, Stromal Cells, Cell Line (PMID 28112004)
- Warfarin inhibits the reaction [Hydrogen Peroxide results in increased positive regulation of reactive oxygen species biosynthetic process], in Human Umbilical Vein Endothelial Cells (PMID 36162953)
- Wortmannin inhibits the reaction [[4-cresol sulfate results in increased positive regulation of reactive oxygen species biosynthetic process] which results in increased abundance of Hydrogen Peroxide], in Kidney Tubules, Proximal, Cell Line (PMID 23325087)
- CYP26A1 protein inhibits the reaction [Hydrogen Peroxide results in increased positive regulation of release of cytochrome c from mitochondria], in HeLa Cells (PMID 15703382)
- Hydrogen Peroxide results in increased positive regulation of release of cytochrome c from mitochondria, in HeLa Cells (PMID 15703382)
- Hydrogen Peroxide results in increased positive regulation of release of cytochrome c from mitochondria, in Retinal Pigment Epithelium, Cell Line (PMID 30404999)
- kukoamine B inhibits the reaction [Hydrogen Peroxide results in increased positive regulation of release of cytochrome c from mitochondria], in Neurons, Cell Line, Tumor, Mitochondria (PMID 26164594)
- Melatonin inhibits the reaction [Hydrogen Peroxide results in increased positive regulation of release of cytochrome c from mitochondria], in Retinal Pigment Epithelium, Cell Line (PMID 30404999)
- Hydrogen Peroxide results in increased positive regulation of release of sequestered calcium ion into cytosol, in Lung, Cell Line, Tumor (PMID 23885834)
- 2-(1-(3-dimethylaminopropyl)-5-methoxyindol-3-yl)-3-(1H-indol-3-yl)maleimide inhibits the reaction [Hydrogen Peroxide results in increased positive regulation of sequestering of zinc ion], in Neural Stem Cells, Cell Line, Tumor, Mitochondria (PMID 30229906)
- 2-aminoethoxydiphenyl borate inhibits the reaction [Hydrogen Peroxide results in increased positive regulation of sequestering of zinc ion], in Neural Stem Cells, Cell Line, Tumor, Mitochondria (PMID 30229906)
- acetovanillone inhibits the reaction [Hydrogen Peroxide results in increased positive regulation of sequestering of zinc ion], in Neural Stem Cells, Cell Line, Tumor, Mitochondria (PMID 30229906)
- Hydrogen Peroxide results in increased positive regulation of sequestering of zinc ion, in Neural Stem Cells, Cell Line, Tumor, Mitochondria (PMID 30229906)
- N-(oxo-5,6-dihydrophenanthridin-2-yl)-N,N-dimethylacetamide hydrochloride inhibits the reaction [Hydrogen Peroxide results in increased positive regulation of sequestering of zinc ion], in Neural Stem Cells, Cell Line, Tumor, Mitochondria (PMID 30229906)
- setanaxib inhibits the reaction [Hydrogen Peroxide results in increased positive regulation of sequestering of zinc ion], in Neural Stem Cells, Cell Line, Tumor, Mitochondria (PMID 30229906)
- Hydrogen Peroxide results in increased positive regulation of smooth muscle cell migration, in Arteries, Muscle, Smooth, Vascular, Cells, Cultured (PMID 16632126)
- notoginsenoside R1 inhibits the reaction [Hydrogen Peroxide results in increased positive regulation of smooth muscle cell migration], in Arteries, Muscle, Smooth, Vascular, Cells, Cultured (PMID 16632126)
- Ascorbic Acid inhibits the reaction [Hydrogen Peroxide results in decreased positive regulation of superoxide dismutase activity], in Human Umbilical Vein Endothelial Cells (PMID 25305479)
- Hydrogen Peroxide results in decreased positive regulation of superoxide dismutase activity, in Human Umbilical Vein Endothelial Cells (PMID 25305479)
- Plant Extracts inhibits the reaction [Hydrogen Peroxide results in decreased positive regulation of superoxide dismutase activity], in Human Umbilical Vein Endothelial Cells (PMID 25305479)
- Polysaccharides inhibits the reaction [Hydrogen Peroxide results in decreased positive regulation of superoxide dismutase activity], in Human Umbilical Vein Endothelial Cells (PMID 25305479)
- [Hydrogen Peroxide affects the activity of SOD1 protein] which results in increased positive regulation of transcription regulatory region DNA binding, in HeLa Cells (PMID 31162603)
- Ascorbic Acid inhibits the reaction [[Hydrogen Peroxide affects prostaglandin metabolic process] which results in increased abundance of 8-epi-prostaglandin F2alpha], in Fibroblasts, Cells, Cultured (PMID 28285367)
- Hydrogen Peroxide affects prostaglandin metabolic process, in Fibroblasts, Cells, Cultured (PMID 28285367)
- [Hydrogen Peroxide affects prostaglandin metabolic process] which results in increased abundance of 8-epi-prostaglandin F2alpha, in Fibroblasts, Cells, Cultured (PMID 28285367)
- Hydrogen Peroxide results in increased protein complex oligomerization, in Hep G2 Cells (PMID 29229420)
- [Hydrogen Peroxide results in increased protein complex oligomerization] promotes the reaction [VDAC2 protein binds to VDAC2 protein], in Hep G2 Cells (PMID 29229420)
- [Hydrogen Peroxide results in increased protein complex oligomerization] which affects the localization of VDAC2 protein, in Hep G2 Cells, Mitochondria (PMID 29229420)
- Acetylcysteine inhibits the reaction [Hydrogen Peroxide promotes the reaction [[VDAC1 protein binds to VDAC1 protein] which results in increased protein homooligomerization]], in Hep G2 Cells (PMID 28343033)
- Hydrogen Peroxide promotes the reaction [[VDAC1 protein binds to VDAC1 protein] which results in increased protein homooligomerization], in Hep G2 Cells (PMID 28343033)
- formononetin promotes the reaction [[Hydrogen Peroxide affects protein import into nucleus] which results in increased import of NFE2L2 protein], in Neurons, Cell Line, Tumor (PMID 34077701)
- Hydrogen Peroxide affects protein import into nucleus, in Neurons, Cell Line, Tumor (PMID 34077701)
- [Hydrogen Peroxide affects protein import into nucleus] which results in increased import of NFE2L2 protein, in Neurons, Cell Line, Tumor (PMID 34077701)
- [Hydrogen Peroxide affects the localization of BIK protein] which results in decreased protein import into nucleus, in Breast, Cell Line, Tumor (PMID 26059411)
- [Hydrogen Peroxide affects the localization of BIK protein] which results in increased protein import into nucleus, in MCF-7 Cells (PMID 26059411)
- Wortmannin inhibits the reaction [formononetin promotes the reaction [[Hydrogen Peroxide affects protein import into nucleus] which results in increased import of NFE2L2 protein]], in Neurons, Cell Line, Tumor (PMID 34077701)
- BECN1 protein affects the reaction [Hydrogen Peroxide inhibits the reaction [[[ferric ammonium citrate results in increased abundance of Iron] which results in increased protein lipidation] which results in increased lipidation of MAP1LC3B protein]], in Endometrium, Stromal Cells, Cells, Cultured (PMID 34826546)
- Hydrogen Peroxide inhibits the reaction [Chloroquine promotes the reaction [[[ferric ammonium citrate results in increased abundance of Iron] which results in increased protein lipidation] which results in increased lipidation of MAP1LC3B protein]], in Endometrium, Stromal Cells, Cells, Cultured (PMID 34826546)
- Hydrogen Peroxide inhibits the reaction [[[ferric ammonium citrate results in increased abundance of Iron] which results in increased protein lipidation] which results in increased lipidation of MAP1LC3B protein], in Endometrium, Stromal Cells, Cells, Cultured (PMID 34826546)
- Hydrogen Peroxide results in increased protein lipidation involved in autophagosome assembly, in Intestine, Large, Cell Line, Tumor (PMID 31563593)
- alpha-Tocopherol promotes the reaction [[Hydrogen Peroxide affects protein localization to nucleus] which results in increased import of NFE2L2 protein], in HaCaT Cells, Cell Nucleus (PMID 36058301)
- dendrobine promotes the reaction [[Hydrogen Peroxide affects protein localization to nucleus] which results in increased import of NFE2L2 protein], in HaCaT Cells, Cell Nucleus (PMID 36058301)
- Hydrogen Peroxide affects protein localization to nucleus, in HaCaT Cells, Cell Nucleus (PMID 36058301)
- [Hydrogen Peroxide affects protein localization to nucleus] which results in increased import of NFE2L2 protein, in HaCaT Cells, Cell Nucleus (PMID 36058301)
- Hydrogen Peroxide affects protein metabolic process, in Myocytes, Cardiac, Cell Line, Transformed (PMID 35227738)
- [Hydrogen Peroxide affects protein metabolic process] which results in increased abundance of Methylguanidine, in Myocytes, Cardiac, Cell Line, Transformed (PMID 35227738)
- ESR1 protein affects the reaction [Estradiol inhibits the reaction [Hydrogen Peroxide results in increased protein modification process]], in MCF-7 Cells (PMID 25280774)
- Estradiol inhibits the reaction [Hydrogen Peroxide results in increased protein modification process], in MCF-7 Cells (PMID 25280774)
- EUK-172 inhibits the reaction [[Hydrogen Peroxide results in increased abundance of Reactive Oxygen Species] which results in increased protein modification process], in Neuroepithelial Cells, Cell Line, Tumor (PMID 23041154)
- [Hydrogen Peroxide results in increased abundance of Reactive Oxygen Species] which results in increased protein modification process, in Neuroepithelial Cells, Cell Line, Tumor (PMID 23041154)
- [Hydrogen Peroxide results in increased activity of PARP1 protein] which results in increased protein modification process, in MCF-7 Cells (PMID 25280774)
- Hydrogen Peroxide results in increased protein modification process, in MCF-7 Cells (PMID 25280774)
- Hydrogen Peroxide results in increased protein modification process, in Breast, Cell Line, Tumor (PMID 25280774)
- Hydrogen Peroxide results in increased protein modification process, in Brain, Cell Line, Tumor (PMID 25108166)
- Quercetin inhibits the reaction [Hydrogen Peroxide results in increased protein modification process], in Brain, Cell Line, Tumor (PMID 25108166)
- [Aminoglutethimide co-treated with Hydrogen Peroxide] results in increased protein oxidation, in HL-60 Cells (PMID 26102013)
- Ascorbic Acid inhibits the reaction [[Hydrogen Peroxide results in increased protein oxidation] which results in increased abundance of dityrosine], in Fibroblasts, Cells, Cultured (PMID 28285367)
- EUK-134 inhibits the reaction [Hydrogen Peroxide results in increased protein oxidation], in Brain, Cell Line, Tumor (PMID 25005833)
- [ferrous sulfate co-treated with Hydrogen Peroxide] results in increased protein oxidation, in Plasma (PMID 27923645)
- Hydrogen Peroxide results in increased protein oxidation, in Brain, Cell Line, Tumor (PMID 25005833)
- Hydrogen Peroxide results in increased protein oxidation, in Plasma (PMID 27923645)
- Hydrogen Peroxide results in increased protein oxidation, in Neurons, Cell Line, Tumor (PMID 31306736)
- Hydrogen Peroxide results in increased protein oxidation, in Neurons, Cell Line, Tumor, Mitochondrial Membranes (PMID 31306736)
- Hydrogen Peroxide results in increased protein oxidation, in Leukocytes (PMID 32679257)
- Hydrogen Peroxide results in increased protein oxidation, in Fibroblasts, Cells, Cultured (PMID 28285367)
- Hydrogen Peroxide results in increased protein oxidation, in Caco-2 Cells (PMID 21658250)
- Hydrogen Peroxide results in increased protein oxidation, in Trophoblasts, Cell Line (PMID 38574953)
- [Hydrogen Peroxide results in increased protein oxidation] which affects tubulin complex, in Caco-2 Cells (PMID 21658250)
- [Hydrogen Peroxide results in increased protein oxidation] which results in increased abundance of dityrosine, in Fibroblasts, Cells, Cultured (PMID 28285367)
- kahweol inhibits the reaction [Hydrogen Peroxide results in increased protein oxidation], in Neurons, Cell Line, Tumor (PMID 31306736)
- kahweol inhibits the reaction [Hydrogen Peroxide results in increased protein oxidation], in Neurons, Cell Line, Tumor, Mitochondrial Membranes (PMID 31306736)
- Plant Extracts inhibits the reaction [[ferrous sulfate co-treated with Hydrogen Peroxide] results in increased protein oxidation], in Plasma (PMID 27923645)
- Plant Extracts inhibits the reaction [Hydrogen Peroxide results in increased protein oxidation], in Plasma (PMID 27923645)
- taxifolin inhibits the reaction [Hydrogen Peroxide results in increased protein oxidation], in Trophoblasts, Cell Line (PMID 38574953)
- Cacodylic Acid analog inhibits the reaction [Hydrogen Peroxide results in increased protein poly-ADP-ribosylation], in Urothelium, Cell Line, Transformed (PMID 23994116)
- Hydrogen Peroxide results in increased protein poly-ADP-ribosylation, in Keratinocytes, Cell Line (PMID 26383629, 26383632)
- Hydrogen Peroxide results in increased protein poly-ADP-ribosylation, in Urothelium, Cell Line, Transformed (PMID 23994116)
- Hydrogen Peroxide results in increased protein poly-ADP-ribosylation, in Hep G2 Cells (PMID 29317476)
- Hydrogen Peroxide results in increased protein poly-ADP-ribosylation, in Endothelial Progenitor Cells, Cells, Cultured (PMID 30139380)
- Hydrogen Peroxide results in increased protein poly-ADP-ribosylation, in A549 Cells (PMID 15976037, 29970481)
- Hydrogen Peroxide results in increased protein poly-ADP-ribosylation, in Bone and Bones, Cell Line, Tumor (PMID 22940495, 29970481)
- Hydrogen Peroxide results in increased protein poly-ADP-ribosylation, in Retinal Pigment Epithelium, Cell Line, Transformed (PMID 29970481)
- Hydrogen Peroxide results in increased protein poly-ADP-ribosylation, in Fibroblasts, Cell Line, Transformed (PMID 29970481)
- Hydrogen Peroxide results in increased protein poly-ADP-ribosylation, in HEK293 Cells (PMID 28001384)
- Hydrogen Peroxide results in increased protein poly-ADP-ribosylation, in Neurons, Cell Line, Tumor (PMID 34519134)
- Hydrogen Peroxide results in increased protein poly-ADP-ribosylation, in HeLa Cells (PMID 35778544)
- N-(oxo-5,6-dihydrophenanthridin-2-yl)-N,N-dimethylacetamide hydrochloride inhibits the reaction [Hydrogen Peroxide results in increased protein poly-ADP-ribosylation], in Endothelial Progenitor Cells, Cells, Cultured (PMID 30139380)
- N-(oxo-5,6-dihydrophenanthridin-2-yl)-N,N-dimethylacetamide hydrochloride inhibits the reaction [Hydrogen Peroxide results in increased protein poly-ADP-ribosylation], in HEK293 Cells (PMID 28001384)
- olaparib inhibits the reaction [Hydrogen Peroxide results in increased protein poly-ADP-ribosylation], in Neurons, Cell Line, Tumor (PMID 34519134)
- PARG mRNA inhibits the reaction [Hydrogen Peroxide results in increased protein poly-ADP-ribosylation], in Bone and Bones, Cell Line, Tumor (PMID 22940495)
- PARP1 mRNA promotes the reaction [Hydrogen Peroxide results in increased protein poly-ADP-ribosylation], in Bone and Bones, Cell Line, Tumor (PMID 22940495)
- PARP1 protein affects the reaction [Hydrogen Peroxide results in increased protein poly-ADP-ribosylation], in HeLa Cells (PMID 35778544)
- PARP1 protein affects the reaction [XRCC1 protein affects the reaction [Hydrogen Peroxide results in increased protein poly-ADP-ribosylation]], in HeLa Cells (PMID 35778544)
- sodium arsenite inhibits the reaction [Hydrogen Peroxide results in increased protein poly-ADP-ribosylation], in Urothelium, Cell Line, Transformed (PMID 23994116)
- talazoparib inhibits the reaction [Hydrogen Peroxide results in increased protein poly-ADP-ribosylation], in A549 Cells (PMID 29970481)
- talazoparib inhibits the reaction [Hydrogen Peroxide results in increased protein poly-ADP-ribosylation], in Bone and Bones, Cell Line, Tumor (PMID 29970481)
- talazoparib inhibits the reaction [Hydrogen Peroxide results in increased protein poly-ADP-ribosylation], in Retinal Pigment Epithelium, Cell Line, Transformed (PMID 29970481)
- talazoparib inhibits the reaction [Hydrogen Peroxide results in increased protein poly-ADP-ribosylation], in Fibroblasts, Cell Line, Transformed (PMID 29970481)
- veliparib inhibits the reaction [Hydrogen Peroxide results in increased protein poly-ADP-ribosylation], in Keratinocytes, Cell Line (PMID 26383632)
- XAV939 inhibits the reaction [Hydrogen Peroxide results in increased protein poly-ADP-ribosylation], in HEK293 Cells (PMID 28001384)
- XRCC1 protein affects the reaction [Hydrogen Peroxide results in increased protein poly-ADP-ribosylation], in HeLa Cells (PMID 35778544)
- Hydrogen Peroxide inhibits the reaction [Acetylcysteine results in increased protein ubiquitination], in Lung, Cell Line, Tumor (PMID 21148404)
- Hydrogen Peroxide inhibits the reaction [CAT results in increased protein ubiquitination], in Lung, Cell Line, Tumor (PMID 21148404)
- Hydrogen Peroxide inhibits the reaction [[CAT results in increased protein ubiquitination] which results in increased ubiquitination of and results in increased degradation of CAV1], in Lung, Cell Line, Tumor (PMID 21148404)
- Cannabidiol inhibits the reaction [Hydrogen Peroxide results in increased pyroptosis], in Skin, Keratinocytes, Cell Line (PMID 33955754)
- 3-methyladenine inhibits the reaction [gingerol inhibits the reaction [Hydrogen Peroxide results in increased reactive oxygen species biosynthetic process]], in Human Umbilical Vein Endothelial Cells (PMID 27451028)
- Acetylcysteine inhibits the reaction [Hydrogen Peroxide results in increased reactive oxygen species biosynthetic process], in Brain, Cell Line, Tumor (PMID 23033007)
- Acetylcysteine inhibits the reaction [Hydrogen Peroxide results in increased reactive oxygen species biosynthetic process], in Hepatocytes, Cell Line (PMID 28300663)
- Acetylcysteine inhibits the reaction [Hydrogen Peroxide results in increased reactive oxygen species biosynthetic process], in Stomach, Cell Line, Tumor (PMID 31715134)
- Acetylcysteine inhibits the reaction [[Hydrogen Peroxide results in increased reactive oxygen species biosynthetic process] which results in increased abundance of Reactive Oxygen Species], in Retinal Pigment Epithelium, Cell Line (PMID 31157476)
- Amitrole promotes the reaction [Hydrogen Peroxide results in increased reactive oxygen species biosynthetic process], in Hep G2 Cells (PMID 19723100)
- aspalathin inhibits the reaction [Hydrogen Peroxide results in increased reactive oxygen species biosynthetic process], in Human Umbilical Vein Endothelial Cells (PMID 25655391)
- BMAL1 protein affects the reaction [[Gallic Acid co-treated with gallocatechol co-treated with epigallocatechin gallate co-treated with epicatechin gallate] inhibits the reaction [Hydrogen Peroxide results in increased reactive oxygen species biosynthetic process]], in Neurons, Cell Line, Tumor (PMID 29061316)
- BMAL1 protein affects the reaction [Polyphenols inhibits the reaction [Hydrogen Peroxide results in increased reactive oxygen species biosynthetic process]], in Hep G2 Cells (PMID 30316844)
- [Buthionine Sulfoximine co-treated with Carmustine co-treated with Amitrole] promotes the reaction [Hydrogen Peroxide results in increased reactive oxygen species biosynthetic process], in Hep G2 Cells (PMID 19723100)
- [Buthionine Sulfoximine co-treated with Carmustine] promotes the reaction [Hydrogen Peroxide results in increased reactive oxygen species biosynthetic process], in Hep G2 Cells (PMID 19723100)
- Cannabidiol inhibits the reaction [[Hydrogen Peroxide results in increased reactive oxygen species biosynthetic process] which results in increased abundance of Reactive Oxygen Species], in Skin, Keratinocytes, Cell Line (PMID 33955754)
- [CDKN1A protein affects the susceptibility to Hydrogen Peroxide] which affects reactive oxygen species biosynthetic process, in A549 Cells (PMID 29486183)
- fucoxanthin inhibits the reaction [Hydrogen Peroxide results in increased reactive oxygen species biosynthetic process], in Dermis, Fibroblasts (PMID 27590588)
- [Gallic Acid co-treated with gallocatechol co-treated with epigallocatechin gallate co-treated with epicatechin gallate] inhibits the reaction [Hydrogen Peroxide results in increased reactive oxygen species biosynthetic process], in Neurons, Cell Line, Tumor (PMID 29061316)
- gingerol inhibits the reaction [Hydrogen Peroxide results in increased reactive oxygen species biosynthetic process], in Human Umbilical Vein Endothelial Cells (PMID 27451028)
- HGF protein inhibits the reaction [[Hydrogen Peroxide affects reactive oxygen species biosynthetic process] which results in increased abundance of Reactive Oxygen Species], in Umbilical Cord, Blood, Mesenchymal Stem Cells, Intracellular Space (PMID 31313457)
- Hydrogen Peroxide affects reactive oxygen species biosynthetic process, in Umbilical Cord, Blood, Mesenchymal Stem Cells, Intracellular Space (PMID 31313457)
- [Hydrogen Peroxide affects reactive oxygen species biosynthetic process] which results in increased abundance of Reactive Oxygen Species, in Umbilical Cord, Blood, Mesenchymal Stem Cells, Intracellular Space (PMID 31313457)
- Hydrogen Peroxide results in increased reactive oxygen species biosynthetic process, in Brain, Cell Line, Tumor (PMID 23033007, 25108166)
- Hydrogen Peroxide results in increased reactive oxygen species biosynthetic process, in Lung, Cell Line, Tumor (PMID 23546295, 29486183)
- Hydrogen Peroxide results in increased reactive oxygen species biosynthetic process, in Lymphocytes, Cell Line (PMID 27180073)
- Hydrogen Peroxide results in increased reactive oxygen species biosynthetic process, in HT29 Cells (PMID 27178040)
- Hydrogen Peroxide results in increased reactive oxygen species biosynthetic process, in Cell Line, Tumor (PMID 27133439)
- Hydrogen Peroxide results in increased reactive oxygen species biosynthetic process, in Kidney, Cell Line, Tumor (PMID 24173369, 26519223)
- Hydrogen Peroxide results in increased reactive oxygen species biosynthetic process, in Human Umbilical Vein Endothelial Cells (PMID 25655391, 27451028)
- Hydrogen Peroxide results in increased reactive oxygen species biosynthetic process, in Hep G2 Cells (PMID 19723100, 30316844, 30572915)
- Hydrogen Peroxide results in increased reactive oxygen species biosynthetic process, in HeLa Cells (PMID 19194971, 28343997)
- Hydrogen Peroxide results in increased reactive oxygen species biosynthetic process, in Astrocytes, Cell Line, Tumor, Cytoplasm (PMID 22289031)
- Hydrogen Peroxide results in increased reactive oxygen species biosynthetic process, in Hepatocytes, Cell Line (PMID 28300663)
- Hydrogen Peroxide results in increased reactive oxygen species biosynthetic process, in Breast, Cell Line (PMID 28960787)
- Hydrogen Peroxide results in increased reactive oxygen species biosynthetic process, in Dermis, Fibroblasts (PMID 27590588)
- Hydrogen Peroxide results in increased reactive oxygen species biosynthetic process, in Retinal Pigment Epithelium, Cell Line (PMID 29274434, 31157476)
